Pathway figure: p220 functions downstream of cyclin E/Cdk2 to control DNA replication and histone gene transcription
Paper: The Cyclin E/Cdk2 Substrate p220NPAT Is Required for S-Phase Entry, Histone Gene Expression, and Cajal Body Maintenance in Human Somatic Cells. Xin Ye, et al. Mol Cell Biol. 2003 Dec;23(23):8586-8600. PMC262656, FIG. 8
Automatic matches of the figure's words to Homo sapiens gene names (unchecked): E2F2, E2F5, E2F1, E2F8, E2F4, E2F3, E2F7, E2F6

Caption: p220 functions downstream of cyclin E/Cdk2 to control DNA replication and histone gene transcription. (Top) The cyclin E/Cdk2 signaling pathway. See text for details. (Bottom) Model for control of histone transcription by p220. During the G0 and G1 cell cycle phases, histone transcription is low but detectable. In this cell cycle phase, expression of histone H4 appears to be under the control of p220, although p220 is not phosphorylated by Cdk2. As cells enter S phase, p220 is phosphorylated by Cdk2 and this leads to an increase in p220's ability to promote expression of all four core histone genes.
